Organism: Mycobacterium marinum (strain ATCC BAA-535 / M)

Sub-pathway: 1,4-dihydroxy-2-naphthoate from chorismate
Step 2 of 7: 2-succinyl-5-enolpyruvyl-6-hydroxy-3-cyclohexene-1-carboxylate synthase, gene menD (MMAR_0901), UniProt B2HRP6, EC 2.2.1.9
  isochorismate + 2-oxoglutarate + H(+) = 5-enolpyruvoyl-6-hydroxy-2-succinyl-cyclohex-3-ene-1-carboxylate + CO2 [RHEA:25593]
  Cofactors: Mg(2+), Mn(2+), thiamine diphosphate
  Evidence for the pathway: by sequence model
Step 4 of 7: o-succinylbenzoate synthase, gene menC (MMAR_0899), UniProt B2HRP4, EC 4.2.1.113
  (1R,6R)-6-hydroxy-2-succinyl-cyclohexa-2,4-diene-1-carboxylate = 2-succinylbenzoate + H2O [RHEA:10196]
  Cofactors: a divalent metal cation
  Evidence for the pathway: by sequence model

Pathway: 1,4-dihydroxy-2-naphthoate biosynthesis (quinol/quinone metabolism) in Mycobacterium marinum (strain ATCC BAA-535 / M).
